ATP-dependent RNA helicase DDX59
KEGG ortholog K19466
Symbol: DDX59
EC: 5.6.2.7

Diseases
- Oral-facial-digital syndrome (H00454)

Functional classification
- KEGG Orthology (KO) > Not Included in Pathway or Brite > Unclassified: metabolism > Enzymes with EC numbers
- Enzymes > 5. Isomerases > 5.6  Isomerases altering macromolecular conformation > 5.6.2  Enzymes altering nucleic acid conformation > 5.6.2.7  DEAD-box RNA helicase

Genes in model organisms
- Homo sapiens (human): DDX59
- Mus musculus (house mouse): Ddx59
- Arabidopsis thaliana (thale cress): AT3G02065
- Rattus norvegicus (rat): Ddx59
- Danio rerio (zebrafish): ddx59
- Oryza sativa japonica (Japanese rice): 4328652

Cross-references
- GO: 0003724

References
- Shamseldin HE et al. Mutations in DDX59 implicate RNA helicase in the pathogenesis of orofaciodigital syndrome. Am J Hum Genet 93:555-60 (2013) doi:10.1016/j.ajhg.2013.07.012
